Organism: Escherichia coli K-12
Assembly: Heterohexamer

Components:
- secE (Protein translocase subunit SecE, UniProt P0AG96), 2 copies
- secG (Protein-export membrane protein SecG, UniProt P0AG99), 2 copies
- secY (Protein translocase subunit SecY, UniProt P0AGA2), 2 copies

PDB structures: 2akh, 2aki
Evidence: physical interaction evidence used in manual assertion (ECO:0000353); intact:EBI-15855164
References: PMID 16292303

Complex: Protein-conducting channel SecYEG complex
Complex Portal accession: CPX-1096
Also called: Sec complex; SecYEG preprotein translocase complex

Functions in both protein secretion to the trans side of the plasma membrane and insertion of membrane proteins into the lipid bilayer. Associates with the motor ATPase SecA, which drives post-translational translocation of pre-proteins across the membrane.Membrane proteins are targeted to the membrane co-translationally by the signal recognition particle (SRP) associating with its receptor at the cytosolic surface. The ribosome nascent chain complex is then passed onto the dimeric SecYEG complex and the nascent membrane protein is threaded through the protein channel and into the bilayer via a lateral gate. Also forms a holo-translocon super-complex comprising of the SecYEG core complex, the accessory sub-complex SecDF-YajC and YidC.

Properties: Forms an hourglass-shaped structure composed of 10 transmembrane helices of SecY hinged by SecE on one side, allowing for a clamp-like action that opens and closes the lateral gate region formed between SecY transmembrane helices on the side opposite the hinge. Signal-anchor sequences insert into the lateral gate region of the channel, allowing for the subsequent release of membrane proteins into the lipid bilayer. The channel complex also contains a constriction pore at its center as well as a small helical plug domain that relocates to the channel exterior to open a path for the translocation of secretory proteins across the membrane. Translocating preproteins associate with dimeric SecYEG but the dimer appears to readily dissociate into a monomeric form.

Gene Ontology: membrane (GO:0016020); protein transport by the Sec complex (GO:0043952); cell envelope Sec protein transport complex (GO:0031522)